Compound: 7,4'-Dihydroxy-8-methylflavan
KEGG compound C09650

[Properties]
  Formula: C16H16O3
  Exact mass: 256.1099
  Mol weight: 256.30

[Classification]
  Lipids > PK  Polyketides > PK12 Flavonoids > PK1202 Flavans, Flavanols and Leucoanthocyanidins
  Phytochemical compounds > Flavonoids > Flavonoids > Flavans

[Cross-references]
  CAS: 75412-98-5
  PubChem: 11840
  LIPIDMAPS: LMPK12020230
  KNApSAcK: C00000953
  NIKKAJI: J2.771.074C
